ModelSEED model template for human. Each reaction is followed by the functional roles that bring it into a model.

S-Adenosyl-L-methionine + Xanthosine <=> S-Adenosyl-homocysteine + 7-Methylxanthosine (rxn07707; conditional)
H2O + 7-Methylxanthosine <=> H+ + D-Ribose + 7-Methylxanthine (rxn07708; conditional)
S-Adenosyl-L-methionine + 7-Methylxanthine <=> S-Adenosyl-homocysteine + H+ + Theobromine (rxn07709; conditional)
NADH + O2 + H+ + Theobromine <=> H2O + NAD + Formaldehyde + 7-Methylxanthine (rxn07751; conditional)
S-Adenosyl-L-methionine + 7-Methylxanthine <=> S-Adenosyl-homocysteine + H+ + Paraxanthine (rxn07712; gapfilling)
NADH + O2 + H+ + Paraxanthine <=> H2O + NAD + Formaldehyde + 7-Methylxanthine (rxn07747; conditional)
NADH + O2 + H+ + 7-Methylxanthine <=> H2O + NAD + Formaldehyde + XAN (rxn07755; conditional)
NADH + O2 + H+ + Theophylline <=> H2O + NAD + Formaldehyde + 3-Methylxanthine (rxn07763; conditional)
NADH + O2 + H+ + 3-Methylxanthine <=> H2O + NAD + Formaldehyde + XAN (rxn07757; conditional)
NADPH + O2 + H+ + Theophylline <=> H2O + NADP + Formaldehyde + 3-Methylxanthine (rxn07764; conditional)
NADPH + O2 + H+ + 3-Methylxanthine <=> H2O + NADP + Formaldehyde + XAN (rxn07758; conditional)
NADH + O2 + H+ + Theophylline <=> H2O + NAD + Formaldehyde + 1-Methylxanthine (rxn07765; conditional)
H2O + O2 + 1-Methylxanthine <=> H2O2 + 1-Methyluric acid (rxn07732; conditional)
NADPH + O2 + H+ + Theophylline <=> H2O + NADP + Formaldehyde + 1-Methylxanthine (rxn07766; conditional)
NADH + O2 + H+ + 1-Methylxanthine <=> H2O + NAD + Formaldehyde + XAN (rxn07759; conditional)
NADPH + O2 + H+ + Paraxanthine <=> H2O + NADP + Formaldehyde + 7-Methylxanthine (rxn07748; conditional)
NADPH + O2 + H+ + 7-Methylxanthine <=> H2O + NADP + Formaldehyde + XAN (rxn07756; conditional)
NADH + O2 + H+ + Paraxanthine <=> H2O + NAD + Formaldehyde + 1-Methylxanthine (rxn07749; conditional)
NADPH + O2 + H+ + 1-Methylxanthine <=> H2O + NADP + Formaldehyde + XAN (rxn07760; conditional)
NADPH + O2 + H+ + Paraxanthine <=> H2O + NADP + Formaldehyde + 1-Methylxanthine (rxn07750; conditional)
NADPH + O2 + H+ + Theobromine <=> H2O + NADP + Formaldehyde + 7-Methylxanthine (rxn07752; conditional)
H2O + O2 + 7-Methylxanthine <=> H2O2 + 7-Methyluric acid (rxn07769; conditional)
NADH + O2 + H+ + Theobromine <=> H2O + NAD + Formaldehyde + 3-Methylxanthine (rxn07753; conditional)
NADPH + O2 + H+ + Theobromine <=> H2O + NADP + Formaldehyde + 3-Methylxanthine (rxn07754; conditional)
H2O + O2 + Paraxanthine <=> H2O2 + 1,7-Dimethyluric acid (rxn07767; conditional)
H2O + O2 + Theobromine <=> H2O2 + 3,7-Dimethyluric acid (rxn07768; conditional)
H2O + 7-Methylxanthosine => H+ + 7-Methylxanthine + beta-D-Ribofuranose (rxn15707; gapfilling)

These steps belong to the pathway Caffeine metabolism.